Reaction: UDP (MNXM1102128) + 3-Coumaroyl beta-D-glucoside (MNXM166153) = (2E)-3-(3-hydroxyphenyl)prop-2-enoate (MNXM1107995) + UDP-alpha-D-glucose (MNXM1364019)
Not balanced or not checked.
Compounds:
- UDP (MNXM1102128; chebi:58223), C9H11N2O12P2, charge -3, SMILES O=C1C=CN([C@@H]2O[C@H](COP(=O)([O-])OP(=O)([O-])[O-])[C@@H](O)[C@H]2O)C(=O)N1
- 3-Coumaroyl beta-D-glucoside (MNXM166153; sabiorkM:28324)
- (2E)-3-(3-hydroxyphenyl)prop-2-enoate (MNXM1107995; chebi:47928), C9H7O3, charge -1, SMILES O=C([O-])/C=C/C1=CC=CC(O)=C1
- UDP-alpha-D-glucose (MNXM1364019; chebi:58885), C15H22N2O17P2, charge -2, SMILES O=C1C=CN([C@@H]2O[C@H](COP(=O)([O-])OP(=O)([O-])O[C@H]3O[C@H](CO)[C@@H](O)[C@H](O)[C@H]3O)[C@@H](O)[C@H]2O)C(=O)N1

The same reaction in each source database:
- SABIO-RK: UDPglucose + trans-3-Hydroxycinnamate = UDP + 3-Coumaroyl beta-D-glucoside

Names: phenol beta-glucosyltransferase
EC numbers: 2.4.1.35 (phenol beta-glucosyltransferase)
Source identifiers: SABIO-RK 13060
MetaNetX MNXR144382
